Reaction: (6S)-5,6,7,8-tetrahydrofolate (MNXM1103936) + N-formimidoylglycine (MNXM1940) = 5-formimidoyltetrahydrofolate (MNXM1108550) + glycine (MNXM29)
Mass and charge balanced.
Compounds:
- (6S)-5,6,7,8-tetrahydrofolate (MNXM1103936; chebi:57453), C19H21N7O6, charge -2, SMILES NC1=NC2=C(N[C@@H](CNC3=CC=C(C(=O)N[C@@H](CCC(=O)[O-])C(=O)[O-])C=C3)CN2)C(=O)N1
- N-formimidoylglycine (MNXM1940; chebi:58479), C3H6N2O2, charge 0, SMILES [NH2+]=CNCC(=O)[O-]
- 5-formimidoyltetrahydrofolate (MNXM1108550; chebi:57456), C20H22N8O6, charge -2, SMILES N=CN1C2=C(N=C(N)NC2=O)NC[C@@H]1CNC1=CC=C(C(=O)N[C@@H](CCC(=O)[O-])C(=O)[O-])C=C1
- glycine (MNXM29; chebi:57305), C2H5NO2, charge 0, SMILES [NH3+]CC(=O)[O-]

The same reaction in each source database:
- KEGG: 5-Formiminotetrahydrofolate + Glycine <=> Tetrahydrofolate + N-Formiminoglycine
- Rhea: 5-formimidoyltetrahydrofolate + glycine = N-formimidoylglycine + (6S)-5,6,7,8-tetrahydrofolate
- ModelSEED: Glycine + 5-Formiminotetrahydrofolate = Tetrahydrofolate + Formiminoglycine

Names: 5-formiminotetrahydrofolate:glycine N-formiminotransferase; 5-Formiminotetrahydrofolate:glycine N-formiminotransferase; 5-formimidoyltetrahydrofolate:glycine N-formimidoyltransferase; FIG formiminotransferase; R02729; formiminoglycine formiminotransferase; glycine formimidoyltransferase; glycine formiminotransferase
EC numbers: 2.1.2.4 (glycine formimidoyltransferase)
Source identifiers: KEGG R02729, Rhea 24288, ModelSEED rxn01968
MetaNetX MNXR107697
